Glycerol degradation via glycerol kinase pathway in Actinobacillus pleuropneumoniae serotype 3 (strain JL03)

Class: Polyol metabolism

Sub-pathway: glycerone phosphate from sn-glycerol 3-phosphate (anaerobic route)
Step 1 of 1: Anaerobic glycerol-3-phosphate dehydrogenase subunit B, gene glpB (APJL_0399), UniProt B0BTN3, EC 1.1.5.3
  a quinone + sn-glycerol 3-phosphate = dihydroxyacetone phosphate + a quinol [RHEA:18977]
  Cofactors: FMN
  Evidence for the pathway: by sequence model
